Non-Functioning Pituitary Gland Neoplasm
Organism: Homo sapiens
Source: DisGeNet, disease

Members (2):
- AIP, MEN1